Published model iMA945: Transport
Organism: an organism that the file does not name
62 reactions.
The model file names no subsystems; reactions are grouped by the subsystem or pathway that their identifiers have in BiGG, VMH, KEGG or MetaCyc, so a group may be only a fragment of its pathway.

1. 2-Oxobutanoate transport (periplasm) (2OBUTtpp)
   2obut [periplasm] + h [periplasm] → 2obut [cytoplasm] + h [cytoplasm]

2. 2-Phosphoglycolate transport in/out via proton symport (extracellular to periplasm) (2PGLYCt6ex)
   2pglyc [extracellular] + h [extracellular] → 2pglyc [periplasm] + h [periplasm]

3. 2-Phosphoglycolate transport in/out via proton symport (periplasm) (2PGLYCt6pp)
   2pglyc [periplasm] + h [periplasm] → 2pglyc [cytoplasm] + h [cytoplasm]

4. D-Glycerate 2-phosphate transport in/out via proton symport (extracellular to periplasm) (2PGt6ex)
   2pg [extracellular] + h [extracellular] → 2pg [periplasm] + h [periplasm]

5. 3-Phospho-D-glycerate transport in/out via proton symport (extracellular to periplasm) (3PGt6ex)
   3pg [extracellular] + h [extracellular] → 3pg [periplasm] + h [periplasm]

6. 3-Sulfino-L-alanine transport (extracellular to periplasm) (3SALAtex)
   3sala [extracellular] + h [extracellular] → 3sala [periplasm] + h [periplasm]

7. 3-Sulfino-L-alanine transport (periplasm) (3SALAtpp)
   3sala [periplasm] + h [periplasm] → 3sala [cytoplasm] + h [cytoplasm]

8. 4-Hydroxyphenylacetaldehyde transport (periplasm) (4HOXPACDtpp)
   4hoxpacd [periplasm] → 4hoxpacd [cytoplasm]

9. 4-Hydroxyphenylacetate transport (periplasm) (4HPHACtpp)
   4hphac [periplasm] + h [periplasm] → 4hphac [cytoplasm] + h [cytoplasm]

10. 6-Phospho-D-gluconate transport in/out via proton symport (extracellular to periplasm) (6PGCt6ex)
   6pgc [extracellular] + h [extracellular] → 6pgc [periplasm] + h [periplasm]

11. 6-Phospho-D-gluconate transport in/out via proton symport (periplasm) (6PGCt6pp)
   6pgc [periplasm] + h [periplasm] → 6pgc [cytoplasm] + h [cytoplasm]

12. D-Aspartate transport (extracellular to periplasm) (ASPDtex)
   asp-D [extracellular] ⇌ asp-D [periplasm]

13. D-Aspartate transport in/out via proton symport (periplasm) (ASPDt2pp)
   asp-D [periplasm] + h [periplasm] → asp-D [cytoplasm] + h [cytoplasm]

14. cellobiose transport (extracellular to periplasm) (CELBtex)
   cellb [extracellular] → cellb [periplasm]

15. L-Citrulline transport in via proton symport (extracellular to periplasm) (CITR_Lt2ex)
   citr-L [extracellular] + h [extracellular] → citr-L [periplasm] + h [periplasm]

16. L-Citrulline transport in via proton symport (periplasm) (CITR_Lt2pp)
   citr-L [periplasm] + h [periplasm] → citr-L [cytoplasm] + h [cytoplasm]

17. L-cystine transport (extracellular to periplasm) (CYSTtex)
   cyst-L [extracellular] → cyst-L [periplasm]

18. L-cystine transport via ABC system (periplasm) (CYSTabctpp)
   atp [cytoplasm] + cyst-L [periplasm] + h2o [cytoplasm] → adp [cytoplasm] + cyst-L [cytoplasm] + h [cytoplasm] + pi [cytoplasm]

19. Dipeptide transport (ala-asp) (extracellular to periplasm) (DIPEPADtex)
   LalaLasp [extracellular] → LalaLasp [periplasm]

20. Dipeptide transport via ABC system (ala-asp) (periplasm) (DIPEPADabctpp)
   LalaLasp [periplasm] + atp [cytoplasm] + h2o [cytoplasm] → LalaLasp [cytoplasm] + adp [cytoplasm] + h [cytoplasm] + pi [cytoplasm]

21. Dipeptide transport (ala-glu) (extracellular to periplasm) (DIPEPAEtex)
   LalaLglu [extracellular] → LalaLglu [periplasm]

22. Dipeptide transport via ABC system (ala-glu) (periplasm) (DIPEPAEabctpp)
   LalaLglu [periplasm] + atp [cytoplasm] + h2o [cytoplasm] → LalaLglu [cytoplasm] + adp [cytoplasm] + h [cytoplasm] + pi [cytoplasm]

23. Dipeptide transport (ala-gly) (extracellular to periplasm) (DIPEPAGtex)
   Lalagly [extracellular] → Lalagly [periplasm]

24. Dipeptide transport via ABC system (ala-gly) (periplasm) (DIPEPAGabctpp)
   Lalagly [periplasm] + atp [cytoplasm] + h2o [cytoplasm] → Lalagly [cytoplasm] + adp [cytoplasm] + h [cytoplasm] + pi [cytoplasm]

25. Dipeptide transport (ala-his) (extracellular to periplasm) (DIPEPAHtex)
   LalaLhis [extracellular] → LalaLhis [periplasm]

26. Dipeptide transport via ABC system (ala-his) (periplasm) (DIPEPAHabctpp)
   LalaLhis [periplasm] + atp [cytoplasm] + h2o [cytoplasm] → LalaLhis [cytoplasm] + adp [cytoplasm] + h [cytoplasm] + pi [cytoplasm]

27. Dipeptide transport (ala-leu) (extracellular to periplasm) (DIPEPALtex)
   LalaLleu [extracellular] → LalaLleu [periplasm]

28. Dipeptide transport via ABC system (ala-leu) (periplasm) (DIPEPALabctpp)
   LalaLleu [periplasm] + atp [cytoplasm] + h2o [cytoplasm] → LalaLleu [cytoplasm] + adp [cytoplasm] + h [cytoplasm] + pi [cytoplasm]

29. Dipeptide transport (ala-gln) (extracellular to periplasm) (DIPEPAQtex)
   LalaLgln [extracellular] → LalaLgln [periplasm]

30. Dipeptide transport via ABC system (ala-gln) (periplasm) (DIPEPAQabctpp)
   LalaLgln [periplasm] + atp [cytoplasm] + h2o [cytoplasm] → LalaLgln [cytoplasm] + adp [cytoplasm] + h [cytoplasm] + pi [cytoplasm]

31. Dipeptide transport (ala-thr) (extracellular to periplasm) (DIPEPATtex)
   LalaLthr [extracellular] → LalaLthr [periplasm]

32. Dipeptide transport via ABC system (ala-thr) (periplasm) (DIPEPATabctpp)
   LalaLthr [periplasm] + atp [cytoplasm] + h2o [cytoplasm] → LalaLthr [cytoplasm] + adp [cytoplasm] + h [cytoplasm] + pi [cytoplasm]

33. Dipeptide transport (gly-glu) (extracellular to periplasm) (DIPEPGEtex)
   glyLglu [extracellular] → glyLglu [periplasm]

34. Dipeptide transport via ABC system (gly-glu) (periplasm) (DIPEPGEabctpp)
   atp [cytoplasm] + glyLglu [periplasm] + h2o [cytoplasm] → adp [cytoplasm] + glyLglu [cytoplasm] + h [cytoplasm] + pi [cytoplasm]

35. Dipeptide transport (gly-met) (extracellular to periplasm) (DIPEPGMtex)
   glyLmet [extracellular] → glyLmet [periplasm]

36. Dipeptide transport via ABC system (gly-met) (periplasm) (DIPEPGMabctpp)
   atp [cytoplasm] + glyLmet [periplasm] + h2o [cytoplasm] → adp [cytoplasm] + glyLmet [cytoplasm] + h [cytoplasm] + pi [cytoplasm]

37. Dipeptide transport (gly-asn) (extracellular to periplasm) (DIPEPGNtex)
   glyLasn [extracellular] → glyLasn [periplasm]

38. Dipeptide transport via ABC system (gly-asn) (periplasm) (DIPEPGNabctpp)
   atp [cytoplasm] + glyLasn [periplasm] + h2o [cytoplasm] → adp [cytoplasm] + glyLasn [cytoplasm] + h [cytoplasm] + pi [cytoplasm]

39. Dipeptide transport (gly-gln) (extracellular to periplasm) (DIPEPGQtex)
   glyLgln [extracellular] → glyLgln [periplasm]

40. Dipeptide transport via ABC system (gly-gln) (periplasm) (DIPEPGQabctpp)
   atp [cytoplasm] + glyLgln [periplasm] + h2o [cytoplasm] → adp [cytoplasm] + glyLgln [cytoplasm] + h [cytoplasm] + pi [cytoplasm]

41. Dipeptide transport (met-ala) (extracellular to periplasm) (DIPEPMAtex)
   LmetLala [extracellular] → LmetLala [periplasm]

42. Dipeptide transport via ABC system (met-ala) (periplasm) (DIPEPMAabctpp)
   LmetLala [periplasm] + atp [cytoplasm] + h2o [cytoplasm] → LmetLala [cytoplasm] + adp [cytoplasm] + h [cytoplasm] + pi [cytoplasm]

43. D-lactate transport via diffusion (extracellular to periplasm) (D__LACtex)
   lac-D [extracellular] ⇌ lac-D [periplasm]

44. D-lactate transport via proton symport (periplasm) (D__LACt2pp)
   h [periplasm] + lac-D [periplasm] ⇌ h [cytoplasm] + lac-D [cytoplasm]

45. DsbA protein reoxidation reaction (aerobic) (DSBAO1)
   dsbard [periplasm] + q8 [cytoplasm] → dsbaox [periplasm] + q8h2 [cytoplasm]

46. DsbA protein reoxidation reaction (anaerobic) (DSBAO2)
   dsbard [periplasm] + mqn8 [cytoplasm] → dsbaox [periplasm] + mql8 [cytoplasm]

47. D-glucoseMaltotriose transport via diffusion (extracellular to periplasm) irreversible (GLCtexi)
   glc-D [extracellular] → glc-D [periplasm]

48. glyoxylate transport in via proton symport (extracellular to periplasm) (GLXt2ex)
   glx [extracellular] + h [extracellular] → glx [periplasm] + h [periplasm]

49. glyoxylate transport (periplasm) (GLXt2pp)
   glx [periplasm] + h [periplasm] → glx [cytoplasm] + h [cytoplasm]

50. Glycogen transport in (extracellular to periplasm) (GLYCOGENtex)
   glycogen [extracellular] → glycogen [periplasm]

51. Glycogen transport in (periplasm) (GLYCOGENtpp)
   glycogen [periplasm] → glycogen [cytoplasm]

52. hydroquinone transport in/out via proton symport (extracellular to periplasm) (HQNt6ex)
   h [extracellular] + hqn [extracellular] ⇌ h [periplasm] + hqn [periplasm]

53. hydroquinone transport in/out via proton symport (periplasm) (HQNt6pp)
   h [periplasm] + hqn [periplasm] ⇌ h [cytoplasm] + hqn [cytoplasm]

54. L-lactate transport via diffusion (extracellular to periplasm) (L__LACtex)
   lac-L [extracellular] ⇌ lac-L [periplasm]

55. L-lactate reversible transport via proton symport (periplasm) (L__LACt2rpp)
   h [periplasm] + lac-L [periplasm] ⇌ h [cytoplasm] + lac-L [cytoplasm]

56. D-manose-1-phosphate transport in/out via proton symport (extracellular to periplasm) (MAN1Pt6ex)
   h [extracellular] + man1p [extracellular] → h [periplasm] + man1p [periplasm]

57. D-manose-1-phosphate transport in/out via proton symport (periplasm) (MAN1Pt6pp)
   h [periplasm] + man1p [periplasm] → h [cytoplasm] + man1p [cytoplasm]

58. Phosphoenolpyruvate transport in via proton symport (extracellular to periplasm) (PEPt6ex)
   h [extracellular] + pep [extracellular] → h [periplasm] + pep [periplasm]

59. diphosphate transport in via ABC system (periplasm) (PPIabcpp)
   atp [cytoplasm] + h2o [cytoplasm] + ppi [periplasm] → adp [cytoplasm] + h [cytoplasm] + pi [cytoplasm] + ppi [cytoplasm]

60. diphosphate transport (extracellular to periplasm) (PPItex)
   ppi [extracellular] ⇌ ppi [periplasm]

61. Uric acid permease (extracellular to periplasm) (PRIt2ex)
   h [extracellular] + urate [extracellular] → h [periplasm] + urate [periplasm]

62. Uric acid permease (periplasm) (PRIt2pp)
   h [periplasm] + urate [periplasm] → h [cytoplasm] + urate [cytoplasm]